Regulon: RbsR regulon
Organism: Thermoanaerobacter ethanolicus X514
Source: RegPrecise 3
Regulator type: Transcription factor
Regulation mode: repressor
Size: 6 genes in 1 operons
Method: comparative genomics reconstruction; positions are relative to the first gene's start codon
Biological process: Ribose utilization
Effector: Ribose
Regulator family: LacI
Regulator locus tag: Teth514_0161
Regulog: RbsR - Thermoanaerobacterales

Regulated operons:
- rbsR-rbsK-rbsD-rbsA-rbsC-rbsB. Sites: ATAGTTAAGCGTTTTACTAA at -53 (score 6.4); TTACTAAAACGTTAAACCAA at -40 (score 6). Genes: rbsR (Teth514_0161): Transcriptional repressor of ribose utilization, LacI famil; rbsK (Teth514_0162): Ribokinase (EC 2.7.1.15); rbsD (Teth514_0163): D-ribose pyranase (D-ribose mutarotase) (EC 5.5.1.n1); rbsA (Teth514_0164): Ribose ABC transporter, ATP-binding protein (TC 3.A.1.2.1); rbsC (Teth514_0165): Ribose ABC transporter, permease protein 2 (TC 3.A.1.2.1); rbsB (Teth514_0166): Ribose ABC transporter, substrate-binding protein (TC 3.A.1.2.1).
